MYCN: pathway-derived functional interactions
Reactome functional interaction network. Organism: Homo sapiens.

MYCN inhibits (-) and is acted on by [activation, inhibition] MYF5, MYF6, MYOD1, MYOG, RARA, RXRA, TCF3.
MYCN is acted on by [activation] SP1.
MYCN is acted on by [catalysis, same reaction] EP300, HELLS, SMAD4.
MYCN is acted on by [catalysis, shared input] TCF7L1, TCF7L2.
MYCN is acted on by [catalysis] ARID1A, BCL9, CREBBP, CTNNB1, EP400, HLTF, LEF1, PYGO1, PYGO2, SMAD1, SMARCA1, SMARCA2, SMARCA4, SMARCA5, SMARCAL1, SMARCB1, SMARCC1, SMARCC2, SMARCD1, SMARCD2, SMARCD3, SMARCE1, SRCAP.
MYCN is acted on by [expression control] PAX5, RAD21, SP3.
MYCN is functionally linked, without direction, to [same reaction] KLF16, SMAD3.